L-alanine metabolism

Organism: Pseudomonas aeruginosa PAO1
Source: PAMDB

Proteins
Cysteine desulfurase (iscS, PA3814)

Metabolites
D-Alanine; Adenosine diphosphate; L-Alanine; Phosphate; Alpha-ketoisovaleric acid; Oxoglutaric acid; Water; Hydroquinone; Pyruvic acid; Quinone; D-Alanyl-D-alanine; Ammonium; Adenosine triphosphate; L-Cysteine; L-Valine; L-Glutamic acid